A drug

Properties:
Formula: C21H27NO3S2. HCl. H2O
Exact mass: 459.1305
Mol weight: 460.0502

Efficacy:
Antiparkinsonian, Muscarinic acetylcholine receptor antagonist

Pathways of the targets:
Neuroactive ligand-receptor interaction (hsa04080)
Cholinergic synapse (hsa04725)

Interactions:
Drug interaction

Class:
Neuropsychiatric agent
DG01491  Muscarinic cholinergic receptor antagonist
DG01745  Anticholinergic antiparkinson agent
DG01745  Anticholinergic antiparkinson agent
DG01967  Antiparkinson agent
DG01745  Anticholinergic antiparkinson agent

Name of this drug: Mazaticol hydrochloride hydrate (JAN)
KEGG drug D03264
Also called: Mazaticol hydrochloride; Pentona (TN)

Classification:
Anatomical Therapeutic Chemical (ATC) classification > N NERVOUS SYSTEM > N04 ANTI-PARKINSON DRUGS > N04A ANTICHOLINERGIC AGENTS > N04AA Tertiary amines > N04AA10 Mazaticol
Therapeutic category of drugs in Japan > 1  Agents affecting nervous system and sensory organs > 11  Agents affecting central nervous system > 116  Antiparkinsonian agents > 1169  Others
Target-based classification of drugs > G Protein-coupled receptors > Rhodopsin family > Acetylcholine (muscarinic) > CHRM

Comment:
Therapeutic category: 1169
ATC code: N04AA10
Chemical structure group: DG00857
Product (DG00857): D03264<JP>

Cross-references:
PubChem: 17397417
LigandBox: D03264
